Relations of Homo sapiens LINC00620 in Comparative Toxicogenomics Database, through Pathway Commons

LINC00620 is affected by aflatoxin B1 [PMID 30157460]; benzo[a]pyrene [PMID 27901495]; bisphenol A [PMID 31601247]; fulvestrant [PMID 31601247]; leflunomide [PMID 28988120]; permethrin [PMID 37047231].